Schitoviridae HNH endonuclease
KEGG ortholog K27576

[Functional classification]
* KEGG Orthology (KO) > Not Included in Pathway or Brite > Unclassified: genetic information processing > Viral proteins
